Coenzyme A biosynthesis in Streptococcus pneumoniae (strain Hungary19A-6)

Class: Cofactor biosynthesis

Sub-pathway: CoA from (R)-pantothenate
Step 1 of 5: Pantothenate kinase, gene coaA (SPH_0937), UniProt B1IB08, EC 2.7.1.33
  (R)-pantothenate + ATP = (R)-4'-phosphopantothenate + ADP + H(+) [RHEA:16373]
  Location: Cytoplasm
  Evidence for the pathway: by sequence model
Step 4 of 5: Phosphopantetheine adenylyltransferase, gene coaD (SPH_2111), UniProt B1I8S2, EC 2.7.7.3
  (R)-4'-phosphopantetheine + ATP + H(+) = 3'-dephospho-CoA + diphosphate [RHEA:19801]
  Cofactors: Mg(2+)
  Location: Cytoplasm
  Function: Reversibly transfers an adenylyl group from ATP to 4'-phosphopantetheine, yielding dephospho-CoA (dPCoA) and pyrophosphate.
  Evidence for the pathway: by sequence model
